Pathway figure: Schematic diagram illustrating the mechanism by which DDX1 lysine methylation mediates MATR3 alternative splicing to regulate IVDD
Paper: DDX1 methylation mediated MATR3 splicing regulates intervertebral disc degeneration by initiating chromatin reprogramming. Dingchao Zhu, et al. Nat Commun. 2025;16(NA). PMC12229552, F9
Candidate Homo sapiens genes, from OCR of the figure and alias matching: ME1, DDX1, EZH2, MATR3, NPS

Caption: In degenerated NP cells, upregulated EZH2 enhances the methylation of lysine 234 in DDX1. Methylated DDX1 interacts less with MATR3, leading to reduced enrichment of splicing factors at splicing sites and consequently promoting the generation of MATR3-S through exon 14 skipping. MATR3-S promotes excessive opening of chromatin accessibility, thereby aberrantly activating Wnt signaling pathways to promote NP cells aging and apoptosis. Additionally, a strategy based on cationic LNPs for delivering mRNA cargo overexpressing MATR3-L effectively alleviates the progression of IVDD
